Pathway figure: Genome-Wide Analysis of miRNA Signature in the APPswe/PS1ΔE9 Mouse Model of Alzheimer's Disease
Paper: Genome-Wide Analysis of miRNA Signature in the APPswe/PS1ΔE9 Mouse Model of Alzheimer's Disease. Hongxue Luo, et al. PLoS One. 2014;9(8):e101725. PMC4141691, Figure 5
Candidate Homo sapiens genes, from OCR of the figure and alias matching: PTEN, RICTOR, EIF4B, RPS6KB2, MTOR, GHR

Caption: Joint analysis of KEGG and different algorithms was performed to identify the putative and experimentally validated targets for the most differently expressed miRNAs in two groups. Part of the pathway was displayed here. MiRNAs marked red are up-regulated while the blue ones are down-regulated.
